# Cytochrome c oxidase polypeptide VIII, mitochondrial (COX8, YLR395C, UniProt P04039)

Organism: Saccharomyces cerevisiae S288C
Location: Mitochondrion inner membrane
General function: Involved in cytochrome-c oxidase activity
Specific function: 4 ferrocytochrome c + O(2) + 4 H(+) = 4 ferricytochrome c + 2 H(2)O

## Pathways
Oxidative phosphorylation (PW002461); Oxidative phosphorylation (ec00190)

## Metabolites
hydron

## Gene Ontology
Function: oxidoreductase activity; heme-copper terminal oxidase activity; cytochrome-c oxidase activity; catalytic activity

## References
PMID 3023386, PMID 9169871, PMID 17322287, PMID 6327685, PMID 7851399, PMID 14562106